glyoxylate cycle

Source: MetaCyc pathway diagram

Identifier: GLYOXYLATE-BYPASS

Processes:
1. citrate <=> H2O + cis-aconitate
   catalysed by: AcnB; IRP1; AcnA; YLR304C; aconitase; mitochondrial aconitate hydratase [mitochondrial matrix]; Acn
2. H2O + cis-aconitate <=> D-threo-isocitrate
   catalysed by: AcnA; Acn; IRP1; aconitase; YLR304C; AcnB; mitochondrial aconitate hydratase [mitochondrial matrix]
3. D-threo-isocitrate <=> succinate + glyoxylate
   catalysed by: AceA (needs or is activated by Mg2+) (inhibited by 2-oxoglutarate, allicin, cis-aconitate, 3-phospho-D-glycerate, succinate, iodoacetate, phosphoenolpyruvate, malonate, itaconate, Ca2+, 3-nitropropanoate, chloride, 5,5'-dithio-bis-2-nitrobenzoate, glycolate, methylmalonate, oxalate, 2-hydroxymalonate, Hg2+); Icl (needs or is activated by Mg2+, Mn2+) (inhibited by itaconic anhydride, (S)-malate, 3-nitropropanoate, 3-bromopyruvate, oxalate, itaconate); Icl
4. H2O + acetyl-CoA + glyoxylate => H+ + (S)-malate + coenzyme A
   catalysed by: GlcB [plasma membrane] (needs or is activated by Mn2+ [plasma membrane], Mg2+ [plasma membrane]) (inhibited by oxalate [plasma membrane], (S)-malate [plasma membrane], 3-bromopyruvate [plasma membrane], phosphoenolpyruvate [plasma membrane]); GlcB [plasma membrane]; malate synthase; AceB (needs or is activated by Mg2+) (inhibited by pyruvate, oxalate); YNL117W; GlcB (needs or is activated by Mg2+) (inhibited by pyruvate, oxalate, glycolate); MLS; YIR031C; malate/β-methylmalate synthase
5. NAD+ + (S)-malate <=> H+ + NADH + oxaloacetate
   catalysed by: malate dehydrogenase; Mdh; malate dehydrogenase [mitochondrion]; mitochondrial malate dehydrogenase [mitochondrial matrix]; malate dehydrogenase (NAD); malate dehydrogenase (NAD) [chloroplast]; cytosolic malate dehydrogenase
6. acetyl-CoA + H2O + oxaloacetate => coenzyme A + H+ + citrate
   catalysed by: citrate synthase; PrpC; CitZ; GltA; YPR001W; citrate synthase (mitochondrial) [mitochondrion]; GltA (needs or is activated by K+, acetyl-CoA) (inhibited by oxaloacetate, NADH, carboxymethyl-CoA, 2-oxoglutarate, ATP, propanoyl-CoA, NAD+); AarA
